Type: protein
Organism: Homo sapiens

Targets:
[this protein] up-regulates the activity of GRB2 by binding. PMID 11259577
[this protein] up-regulates the activity of PI3K (complex) by binding. PMID 20966354, PMID 21798082
[this protein] up-regulates the activity of PIK3CA by binding. PMID 20966354
[this protein] up-regulates the activity of PIK3CB by binding. PMID 14623899, PMID 11416002
[this protein] up-regulates the activity of PIK3R1 by binding. PMID 21798082

Regulator: IRS1
Identifier: P35568
Protein name: Insulin receptor substrate 1